fumiquinazoline C biosynthetic gene cluster (FunBGCs FBGC00343)

Organism: Aspergillus fumigatus Af293
Core enzymes: NRPS, NRPS

Genes, in cluster order
- fmqE (AFUA_6G12040; XP_751083.1; 534 aa, +): major facilitator superfamily transporter FmqE
- fmqC (AFUA_6G12050; XP_751084.1; 1110 aa, +): nonribosomal peptide synthetase FmqC. EC 6.3.2.-
- fmqB (AFUA_6G12060; XP_751085.1; 452 aa, -): FAD-dependent monooxygenase FmqB. EC 1.14.13.-
- fmqD (AFUA_6G12070; XP_751086.1; 497 aa, +): FAD-linked oxidoreductase FmqD. EC 1.5.3.-
- fmqA (AFUA_6G12080; XP_751087.1; 3955 aa, -): nonribosomal peptide synthetase FmqA. EC 6.3.2.-

References: PMID 20804163, PMID 24612080, doi:10.1021/bi1012029